EPB41L3: pathway-derived functional interactions
Reactome functional interaction network. Organism: Homo sapiens.

EPB41L3 is acted on by [activation] OTOG, OTOGL, STRC.
EPB41L3 is functionally linked, without direction, to [same complex, shared input] CASK, NLGN1, NLGN2, NLGN3, NLGN4X, NLGN4Y, NRXN1, NRXN2, NRXN3.
EPB41L3 is functionally linked, without direction, to [same complex] CAPZA1, CAPZA2, CAPZB, CDH23, CIB2, CLIC5, EPB41L1, EPS8, EPS8L2, ESPN, ESPNL, EZR, FSCN2, GRXCR1, GRXCR2, GSN, LHFPL5, MPP1, MSN, MYH9, MYO15A, MYO1C, MYO3A, MYO3B, MYO7A, PCDH15, PJVK, PLS1, RDX, RIPOR2, SPTAN1, SPTBN1, TMC1, TMC2, TMIE, TPRN, TRIOBP, TWF1, TWF2, USH1C, USH1G, WHRN, XIRP2.